BL0176 regulon
Bifidobacterium dentium Bd1, RegPrecise 3

Biological process: Carbohydrate metabolism
Regulator family: LacI
Regulator locus tag: BDP_2093
Regulog: BL0176 - Bifidobacteriaceae
Regulator type: Transcription factor
Size: 4 genes in 2 operons
Method: comparative genomics reconstruction; positions are relative to the first gene's start codon

Regulated operons:
- BDP_2093-xynD. Site: TATATGTAACGGTACATATT at -175 (score 6.8). Genes: BDP_2093: Transcriptional regulator, LacI family; xynD (BDP_2094): Endo-1,4-beta-xylanase.
- nagA-abfA. Site: AATATGTACCGTTACATATA at -157 (score 6.8). Genes: nagA (BDP_2092): Alpha-N-acetylgalactosaminidase (EC 3.2.1.49); abfA (BDP_2091): Alpha-N-arabinofuranosidase (EC 3.2.1.55).
